Model for fumarate metabolism in P
Metabolic Fate of Fumarate, a Side Product of the Purine Salvage Pathway in the Intraerythrocytic Stages of Plasmodium falciparum. Vinay Bulusu, et al. J Biol Chem. 2011 Mar 18;286(11):9236-9245. PMC3059058, F8

Model for fumarate metabolism in P. falciparum. Cytosolic fumarate generated from the purine salvage pathway is metabolized to malate by mitochondrial fumarate hydratase, which then is converted to oxaloacetate by malate quinone oxidoreductase. In the latter step, CoQ is reduced to CoQH2, which is subsequently oxidized back to CoQ by complex III. Finally, oxaloacetate is converted to aspartate by a cytosolic aspartate aminotransferase.

Possible Homo sapiens genes, matched automatically to the figure's text: IMPA1, BRAP, XPNPEP1, APRT, MFAP1
